5-phospho-alpha-D-ribose 1-diphosphate biosynthesis in Listeria ivanovii

Class: Metabolic intermediate biosynthesis

Sub-pathway: 5-phospho-alpha-D-ribose 1-diphosphate from D-ribose 5-phosphate (route I)
Step 1 of 1: Ribose-phosphate pyrophosphokinase, gene prs, UniProt Q83YI7, EC 2.7.6.1
  D-ribose 5-phosphate + ATP = 5-phospho-alpha-D-ribose 1-diphosphate + AMP + H(+) [RHEA:15609]
  Cofactors: Mg(2+)
  Location: Cytoplasm
  Evidence for the pathway: by sequence model
